Reaction: Medium-chain length Polyhydroxyalkanoate (Total) = C10:0-Medium-chain length Polyhydroxyalkanoate. + C12:0-Medium-chain length Polyhydroxyalkanoate. + C6:0-Medium-chain length Polyhydroxyalkanoate + C8:0-Medium-chain length Polyhydroxyalkanoate.
Not balanced or not checked.

The same reaction in each source database:
- BiGG: Medium-chain length Polyhydroxyalkanoate (Total) = C10:0-Medium-chain length Polyhydroxyalkanoate. + C12:0-Medium-chain length Polyhydroxyalkanoate. + C6:0-Medium-chain length Polyhydroxyalkanoate + C8:0-Medium-chain length Polyhydroxyalkanoate.
- ModelSEED: C10:0-Medium-chain length Polyhydroxyalkanoate. + C12:0-Medium-chain length Polyhydroxyalkanoate. + C6:0-Medium-chain length Polyhydroxyalkanoate + C8:0-Medium-chain length Polyhydroxyalkanoate. = Medium-chain length Polyhydroxyalkanoate (Total)

Names: PHA plus; PHA

Source identifiers: BiGG PHA, ModelSEED rxn12766
MetaNetX MNXR102610
